Protein: Kif2a (kinesin family member 2A)
Species: Mus musculus
Database: PhosphoSitePlus regulatory sites
Protein type: Microtubule-binding; Motor
UniProt: P28740-1

Modified sites with a known effect (1):
- T482 phosphorylation: PFRASKLtQVLRDSF | domain Kinesin | process: cytoskeletal reorganization | note: suppress neurite outgrowth from round cells | PMID 26344760
